Organism: Homo sapiens
Source: miRTarBase
Content: experimentally tested microRNA to target interactions; genes are those of the organism named

Weak evidence from HITS-CLIP, PMID 19536157 (5):
- HACD4 (3-hydroxyacyl-CoA dehydratase 4)
- TPCN2 (two pore segment channel 2)
- CSTF2T (cleavage stimulation factor subunit 2 tau variant)
- FSTL1 (follistatin like 1)
- COL19A1 (collagen type XIX alpha 1 chain)

Weak evidence from HITS-CLIP, PMID 23313552 (2):
RPF2, CLIP1

Weak evidence from HITS-CLIP, PMID 23824327 (2):
- SCUBE3 (signal peptide, CUB domain and EGF like domain containing 3)
- ZNF587B (zinc finger protein 587B)

Weak evidence from HITS-CLIP, PMID 24906430 (4):
- CLIC6 (CLIC family member 6)
- GIMAP1 (GTPase, IMAP family member 1)
- HPS3 (HPS3 biogenesis of lysosomal organelles complex 2 subunit 1)
- ONECUT3 (one cut homeobox 3)

Weak evidence from HITS-CLIP, PMID 27418678 (2):
HYCC2, SIGMAR1

Weak evidence from PAR-CLIP, PMID 20371350 (5):
HNRNPA3 KIAA0232 PIGA ZBED3 ZNF181

Weak evidence from PAR-CLIP, PMID 21572407 (6):
ZNF264, CSRNP3, MED4, LPGAT1, PGM3, SLC39A7

Weak evidence from PAR-CLIP, PMID 22012620 (5):
SLC7A7 HNRNPA1 SMOC1 EFNB2 INVS

Weak evidence from PAR-CLIP, PMID 22100165 (3):
- SDC3 (syndecan 3)
- THRB (thyroid hormone receptor beta)
- TRIM5 (tripartite motif containing 5)

Weak evidence from PAR-CLIP, PMID 22291592 (1):
- FAM76A (family with sequence similarity 76 member A)

Weak evidence from PAR-CLIP, PMID 23446348 (5):
- SGMS2 (sphingomyelin synthase 2)
- HDGF (heparin binding growth factor)
- PIK3CG (phosphatidylinositol-4,5-bisphosphate 3-kinase catalytic subunit gamma)
- KBTBD8 (kelch repeat and BTB domain containing 8)
- BCL2L13 (BCL2 like 13)

Weak evidence from PAR-CLIP, PMID 23592263 (5):
LNPEP MYCBP MDM4 ZBTB39 TNFAIP1

Weak evidence from PAR-CLIP, PMID 24398324 (2):
OVOL1 RAB25

Weak evidence from PAR-CLIP, PMID 26701625 (3):
CELF1 DNAJB14 EIF2S3

microRNA: hsa-miR-3689b-5p
